Reaction: 2 Na(+) (MNXM27) [side 1] + taurine (MNXM282) [side 1] + chloride (MNXM735978) [side 1] = 2 Na(+) (MNXM27) [side 2] + taurine (MNXM282) [side 2] + chloride (MNXM735978) [side 2]
Mass and charge balanced. Transport between compartments.
Compounds:
- Na(+) (MNXM27; chebi:29101), Na, charge 1, SMILES [Na+]
- taurine (MNXM282; chebi:507393), C2H7NO3S, charge 0, SMILES [NH3+]CCS(=O)(=O)[O-]
- chloride (MNXM735978; chebi:17996), Cl, charge -1, SMILES [Cl-]

The same reaction in each source database:
- BiGG: Chloride [cytosol] + 2 Sodium [cytosol] + Taurine C2H7NO3S [cytosol] = Chloride [extracellular] + 2 Sodium [extracellular] + Taurine C2H7NO3S [extracellular]
- BiGG: 2 Sodium [peroxisome] + Taurine C2H7NO3S [peroxisome] + Chloride [peroxisome] = Chloride [cytosol] + 2 Sodium [cytosol] + Taurine C2H7NO3S [cytosol]
- Rhea: taurine(out) + chloride(out) + 2 Na(+)(out) = taurine(in) + chloride(in) + 2 Na(+)(in)
- VMH: 2 Sodium [extracellular] + Chloride [extracellular] + Taurine [extracellular] => 2 Sodium [cytosol] + Chloride [cytosol] + Taurine [cytosol]

Names: Transport of taurine into the intestinal cells by beta transport system; Taurine transport (sodium symport) (cytosol to peroxisome)

Source identifiers: BiGG TAUBETAtc, BiGG TAURtcx2, Rhea 71223, VMH TAUBETAtc
MetaNetX MNXR104729
